MNXR157340: Fatty Acid Beta Oxidation (C14:2->C12:2), Peroxisomal

Reaction: NADH + acetyl-CoA + (3Z,6Z)-dodecadienoyl-CoA + H(+) + H2O2 = cis,cis-tetradeca-5,8-dienoyl-CoA + CoA + O2 + NAD(+) + H2O
Mass and charge balanced.

The same reaction in each source database:
- BiGG FAOXC142C122x (Fatty Acid Beta Oxidation (C14:2->C12:2), Peroxisomal): Acetyl-CoA + Hydrogen peroxide + H+ + Nicotinamide adenine dinucleotide - reduced + 3,6-Dodecadienoyl Coenzyme A = Coenzyme A + H2O H2O + Nicotinamide adenine dinucleotide + O2 O2 + 5,8-Tetradecadienoyl Coenzyme A
- VMH FAOXC142C122x: Nicotinamide adenine dinucleotide + Coenzyme A + O2 + Water + 5,8-tetradecadienoylcoa => h + Nicotinamide adenine dinucleotide - reduced + Acetyl-CoA + Hydrogen peroxide + 3,6-dodecadienoylcoa
